CDP-1,2-diisopentadecanoylglycerol (cpd15686) in ModelSEED biochemistry

formula C42H75N3O15P2, charge -2, mass 923.0

Formed in:
- CTP + 1,2-diisopentadecanoyl-sn-glycerol 3-phosphate <=> PPi + CDP-1,2-diisopentadecanoylglycerol (rxn10223, EC 2.7.7.41)
Consumed in:
- L-Serine + CDP-1,2-diisopentadecanoylglycerol <=> CMP + 2 H+ + Diisopentadecanoylphosphatidylserine (rxn10229, EC 2.7.8.8)
- Glycerol-3-phosphate + CDP-1,2-diisopentadecanoylglycerol <=> CMP + Diisopentadecanoylphosphatidylglycerophosphate (rxn10262, EC 2.7.8.5)